Type: synthetic organic

Targets:
AKT serine/threonine kinase 1 [AKT1] (allosteric modulator, inhibition, selective; pIC50 8.3; human; PMID 27305487)
AKT serine/threonine kinase 1 [AKT1] (inhibitor, inhibition; pIC50 8.9; human; PMID 36197750)
AKT serine/threonine kinase 2 [AKT2] (allosteric modulator, inhibition, selective; pIC50 8.4; human; PMID 27305487)
AKT serine/threonine kinase 2 [AKT2] (inhibitor, inhibition; pIC50 8.9; human; PMID 36197750)
AKT serine/threonine kinase 3 [AKT3] (allosteric modulator, inhibition, selective; pIC50 7.8; human; PMID 27305487)
AKT serine/threonine kinase 3 [AKT3] (inhibitor, inhibition; pIC50 8.0; human; PMID 36197750)

Ligand: miransertib